Organism: Saccharomyces cerevisiae S288C
Source: Gene Ontology annotations (SGD)

Activated targets (1):
- RTT109 (Q07794), H3 histone acetyltransferase RTT109: target of acetyltransferase activator activity, mutant phenotype, PMID 19172748; target of acetyltransferase activator activity, direct assay, PMID 21256037

Protein: VPS75
Regulator gene: S000005190, Vps75p
